A mathematical model

26. MAPK_slash_MAPKK_star__slash_MAPKKtyr_2: MAPK_slash_MAPKK_star__slash_MAPKKtyr_slash_MAPKKtyr_cplx [geometry] => MAPK_slash_MAPK_minus_tyr [geometry] + MAPK_slash_MAPKK_star_ [geometry]
   rate = k3 * MAPK_slash_MAPKK_star__slash_MAPKKtyr_slash_MAPKKtyr_cplx
   with k3 = 1.5e-13 litre second^-1
27. MAPK_slash_MAPKK_star__slash_MAPKKthr_1: MAPK_slash_MAPK_minus_tyr [geometry] + MAPK_slash_MAPKK_star_ [geometry] <=> MAPK_slash_MAPKK_star__slash_MAPKKthr_slash_MAPKKthr_cplx [geometry]
   rate = k1 * MAPK_slash_MAPK_minus_tyr * MAPK_slash_MAPKK_star_ - k2 * MAPK_slash_MAPKK_star__slash_MAPKKthr_slash_MAPKKthr_cplx
   with k1 = 1.62e-11 litre^2 10^-6 mole^-1 second^-1, k2 = 6e-13 litre second^-1
   Rate consts same as for MAPKKtyr.
28. MAPK_slash_MAPKK_star__slash_MAPKKthr_2: MAPK_slash_MAPKK_star__slash_MAPKKthr_slash_MAPKKthr_cplx [geometry] => MAPK_star_ [geometry] + MAPK_slash_MAPKK_star_ [geometry]
   rate = k3 * MAPK_slash_MAPKK_star__slash_MAPKKthr_slash_MAPKKthr_cplx
   with k3 = 1.5e-13 litre second^-1
29. MAPK_slash_Raf_minus_GTP_minus_Ras_star__slash_Raf_minus_GTP_minus_Ras_star__dot_1_1: MAPK_slash_MAPKK [geometry] + MAPK_slash_Raf_minus_GTP_minus_Ras_star_ [geometry] <=> MAPK_slash_Raf_minus_GTP_minus_Ras_star__slash_Raf_minus_GTP_minus_Ras_star__dot_1_slash_Raf_minus_GTP_minus_Ras_star__dot_1_cplx [geometry]
   rate = k1 * MAPK_slash_MAPKK * MAPK_slash_Raf_minus_GTP_minus_Ras_star_ - k2 * MAPK_slash_Raf_minus_GTP_minus_Ras_star__slash_Raf_minus_GTP_minus_Ras_star__dot_1_slash_Raf_minus_GTP_minus_Ras_star__dot_1_cplx
   with k1 = 3.3e-12 litre^2 10^-6 mole^-1 second^-1, k2 = 4.2e-13 litre second^-1
   Kinetics are the same as for the craf-1* activity, ie., k1=1.1e-6, k2=.42, k3 =0.105 These are based on Force et al PNAS USA 91 1270-1274 1994. These parms cannot reach the observed 4X stim of MAPK. So lets increase the affinity, ie, raise k1 10X to 1.1e-5 Lets take it back down to where it was. Back up to 5X: 5.5e-6
30. MAPK_slash_Raf_minus_GTP_minus_Ras_star__slash_Raf_minus_GTP_minus_Ras_star__dot_1_2: MAPK_slash_Raf_minus_GTP_minus_Ras_star__slash_Raf_minus_GTP_minus_Ras_star__dot_1_slash_Raf_minus_GTP_minus_Ras_star__dot_1_cplx [geometry] => MAPK_slash_MAPKK_minus_ser [geometry] + MAPK_slash_Raf_minus_GTP_minus_Ras_star_ [geometry]
   rate = k3 * MAPK_slash_Raf_minus_GTP_minus_Ras_star__slash_Raf_minus_GTP_minus_Ras_star__dot_1_slash_Raf_minus_GTP_minus_Ras_star__dot_1_cplx
   with k3 = 1.05e-13 litre second^-1
31. MAPK_slash_Raf_minus_GTP_minus_Ras_star__slash_Raf_minus_GTP_minus_Ras_star__dot_2_1: MAPK_slash_MAPKK_minus_ser [geometry] + MAPK_slash_Raf_minus_GTP_minus_Ras_star_ [geometry] <=> MAPK_slash_Raf_minus_GTP_minus_Ras_star__slash_Raf_minus_GTP_minus_Ras_star__dot_2_slash_Raf_minus_GTP_minus_Ras_star__dot_2_cplx [geometry]
   rate = k1 * MAPK_slash_MAPKK_minus_ser * MAPK_slash_Raf_minus_GTP_minus_Ras_star_ - k2 * MAPK_slash_Raf_minus_GTP_minus_Ras_star__slash_Raf_minus_GTP_minus_Ras_star__dot_2_slash_Raf_minus_GTP_minus_Ras_star__dot_2_cplx
   with k1 = 3.3e-12 litre^2 10^-6 mole^-1 second^-1, k2 = 4.2e-13 litre second^-1
   Same kinetics as other c-raf activated forms. See Force et al PNAS 91 1270-1274 1994. k1 = 1.1e-6, k2 = .42, k3 = 1.05 raise k1 to 5.5e-6
32. MAPK_slash_Raf_minus_GTP_minus_Ras_star__slash_Raf_minus_GTP_minus_Ras_star__dot_2_2: MAPK_slash_Raf_minus_GTP_minus_Ras_star__slash_Raf_minus_GTP_minus_Ras_star__dot_2_slash_Raf_minus_GTP_minus_Ras_star__dot_2_cplx [geometry] => MAPK_slash_MAPKK_star_ [geometry] + MAPK_slash_Raf_minus_GTP_minus_Ras_star_ [geometry]
   rate = k3 * MAPK_slash_Raf_minus_GTP_minus_Ras_star__slash_Raf_minus_GTP_minus_Ras_star__dot_2_slash_Raf_minus_GTP_minus_Ras_star__dot_2_cplx
   with k3 = 1.05e-13 litre second^-1
33. MKP_minus_1_slash_MKP1_minus_tyr_minus_deph_1: MAPK_slash_MAPK_minus_tyr [geometry] + MKP_minus_1 [geometry] <=> MKP_minus_1_slash_MKP1_minus_tyr_minus_deph_slash_MKP1_minus_tyr_minus_deph_cplx [geometry]
   rate = k1 * MAPK_slash_MAPK_minus_tyr * MKP_minus_1 - k2 * MKP_minus_1_slash_MKP1_minus_tyr_minus_deph_slash_MKP1_minus_tyr_minus_deph_cplx
   with k1 = 7.5e-11 litre^2 10^-6 mole^-1 second^-1, k2 = 4e-12 litre second^-1
   The original kinetics have been modified to obey the k2 = 4 * k3 rule, while keeping kcat and Km fixed. As noted in the NOTES, the only constraining data point is the time course of MAPK dephosphorylation, which this model satisfies. It would be nice to have more accurate estimates of rate consts and MKP-1 levels from the literature. Effective Km : 67 nM kcat = 1.43 umol/min/mg
34. MKP_minus_1_slash_MKP1_minus_tyr_minus_deph_2: MKP_minus_1_slash_MKP1_minus_tyr_minus_deph_slash_MKP1_minus_tyr_minus_deph_cplx [geometry] => MAPK_slash_MAPK [geometry] + MKP_minus_1 [geometry]
   rate = k3 * MKP_minus_1_slash_MKP1_minus_tyr_minus_deph_slash_MKP1_minus_tyr_minus_deph_cplx
   with k3 = 1e-12 litre second^-1
35. MKP_minus_1_slash_MKP1_minus_thr_minus_deph_1: MAPK_star_ [geometry] + MKP_minus_1 [geometry] <=> MKP_minus_1_slash_MKP1_minus_thr_minus_deph_slash_MKP1_minus_thr_minus_deph_cplx [geometry]
   rate = k1 * MAPK_star_ * MKP_minus_1 - k2 * MKP_minus_1_slash_MKP1_minus_thr_minus_deph_slash_MKP1_minus_thr_minus_deph_cplx
   with k1 = 7.5e-11 litre^2 10^-6 mole^-1 second^-1, k2 = 4e-12 litre second^-1
   See MKP1-tyr-deph
36. MKP_minus_1_slash_MKP1_minus_thr_minus_deph_2: MKP_minus_1_slash_MKP1_minus_thr_minus_deph_slash_MKP1_minus_thr_minus_deph_cplx [geometry] => MAPK_slash_MAPK_minus_tyr [geometry] + MKP_minus_1 [geometry]
   rate = k3 * MKP_minus_1_slash_MKP1_minus_thr_minus_deph_slash_MKP1_minus_thr_minus_deph_cplx
   with k3 = 1e-12 litre second^-1
37. PPhosphatase2A_slash_craf_minus_deph_1: MAPK_slash_craf_minus_1_star_ [geometry] + PPhosphatase2A [geometry] <=> PPhosphatase2A_slash_craf_minus_deph_slash_craf_minus_deph_cplx [geometry]
   rate = k1 * MAPK_slash_craf_minus_1_star_ * PPhosphatase2A - k2 * PPhosphatase2A_slash_craf_minus_deph_slash_craf_minus_deph_cplx
   with k1 = 1.98e-12 litre^2 10^-6 mole^-1 second^-1, k2 = 2.5e-11 litre second^-1
   See parent PPhosphatase2A for parms
38. PPhosphatase2A_slash_craf_minus_deph_2: PPhosphatase2A_slash_craf_minus_deph_slash_craf_minus_deph_cplx [geometry] => MAPK_slash_craf_minus_1 [geometry] + PPhosphatase2A [geometry]
   rate = k3 * PPhosphatase2A_slash_craf_minus_deph_slash_craf_minus_deph_cplx
   with k3 = 6e-12 litre second^-1
39. PPhosphatase2A_slash_MAPKK_minus_deph_1: MAPK_slash_MAPKK_star_ [geometry] + PPhosphatase2A [geometry] <=> PPhosphatase2A_slash_MAPKK_minus_deph_slash_MAPKK_minus_deph_cplx [geometry]
   rate = k1 * MAPK_slash_MAPKK_star_ * PPhosphatase2A - k2 * PPhosphatase2A_slash_MAPKK_minus_deph_slash_MAPKK_minus_deph_cplx
   with k1 = 1.98e-12 litre^2 10^-6 mole^-1 second^-1, k2 = 2.5e-11 litre second^-1
   See: Kyriakis et al Nature 358 pp 417-421 1992 Ahn et al Curr Op Cell Biol 4:992-999 1992 for this pathway. See parent PPhosphatase2A for parms.
40. PPhosphatase2A_slash_MAPKK_minus_deph_2: PPhosphatase2A_slash_MAPKK_minus_deph_slash_MAPKK_minus_deph_cplx [geometry] => MAPK_slash_MAPKK_minus_ser [geometry] + PPhosphatase2A [geometry]
   rate = k3 * PPhosphatase2A_slash_MAPKK_minus_deph_slash_MAPKK_minus_deph_cplx
   with k3 = 6e-12 litre second^-1
41. PPhosphatase2A_slash_MAPKK_minus_deph_minus_ser_1: MAPK_slash_MAPKK_minus_ser [geometry] + PPhosphatase2A [geometry] <=> PPhosphatase2A_slash_MAPKK_minus_deph_minus_ser_slash_MAPKK_minus_deph_minus_ser_cplx [geometry]
   rate = k1 * MAPK_slash_MAPKK_minus_ser * PPhosphatase2A - k2 * PPhosphatase2A_slash_MAPKK_minus_deph_minus_ser_slash_MAPKK_minus_deph_minus_ser_cplx
   with k1 = 1.98e-12 litre^2 10^-6 mole^-1 second^-1, k2 = 2.5e-11 litre second^-1
42. PPhosphatase2A_slash_MAPKK_minus_deph_minus_ser_2: PPhosphatase2A_slash_MAPKK_minus_deph_minus_ser_slash_MAPKK_minus_deph_minus_ser_cplx [geometry] => MAPK_slash_MAPKK [geometry] + PPhosphatase2A [geometry]
   rate = k3 * PPhosphatase2A_slash_MAPKK_minus_deph_minus_ser_slash_MAPKK_minus_deph_minus_ser_cplx
   with k3 = 6e-12 litre second^-1
43. PPhosphatase2A_slash_craf_star__star__minus_deph_1: MAPK_slash_craf_minus_1_star__star_ [geometry] + PPhosphatase2A [geometry] <=> PPhosphatase2A_slash_craf_star__star__minus_deph_slash_craf_star__star__minus_deph_cplx [geometry]
   rate = k1 * MAPK_slash_craf_minus_1_star__star_ * PPhosphatase2A - k2 * PPhosphatase2A_slash_craf_star__star__minus_deph_slash_craf_star__star__minus_deph_cplx
   with k1 = 1.98e-12 litre^2 10^-6 mole^-1 second^-1, k2 = 2.5e-11 litre second^-1
   Ueki et al JBC 269(22) pp 15756-15761 1994 show hyperphosphorylation of craf, so this is there to dephosphorylate it. Identity of phosphatase is not known to me, but it may be PP2A like the rest, so I have made it so.
44. PPhosphatase2A_slash_craf_star__star__minus_deph_2: PPhosphatase2A_slash_craf_star__star__minus_deph_slash_craf_star__star__minus_deph_cplx [geometry] => MAPK_slash_craf_minus_1_star_ [geometry] + PPhosphatase2A [geometry]
   rate = k3 * PPhosphatase2A_slash_craf_star__star__minus_deph_slash_craf_star__star__minus_deph_cplx
   with k3 = 6e-12 litre second^-1
45. Ras_slash_GEF_minus_Gprot_minus_bg_slash_GEF_minus_bg_act_minus_ras_1: Ras_slash_GDP_minus_Ras [geometry] + Ras_slash_GEF_minus_Gprot_minus_bg [geometry] <=> Ras_slash_GEF_minus_Gprot_minus_bg_slash_GEF_minus_bg_act_minus_ras_slash_GEF_minus_bg_act_minus_ras_cplx [geometry]
   rate = k1 * Ras_slash_GDP_minus_Ras * Ras_slash_GEF_minus_Gprot_minus_bg - k2 * Ras_slash_GEF_minus_Gprot_minus_bg_slash_GEF_minus_bg_act_minus_ras_slash_GEF_minus_bg_act_minus_ras_cplx
   with k1 = 1.98e-13 litre^2 10^-6 mole^-1 second^-1, k2 = 8e-14 litre second^-1
   Kinetics based on the activation of Gq by the receptor complex in the Gq model (in turn based on the Mahama and Linderman model) k1 = 2e-5, k2 = 1e-10, k3 = 10 (I do not know why they even bother with k2). Lets put k1 at 2e-6 to get a reasonable equilibrium More specific values from, eg.g: Orita et al JBC 268(34) 25542-25546 from rasGRF and smgGDS: k1=3.3e-7; k2 = 0.08, k3 = 0.02
46. Ras_slash_GEF_minus_Gprot_minus_bg_slash_GEF_minus_bg_act_minus_ras_2: Ras_slash_GEF_minus_Gprot_minus_bg_slash_GEF_minus_bg_act_minus_ras_slash_GEF_minus_bg_act_minus_ras_cplx [geometry] => Ras_slash_GTP_minus_Ras [geometry] + Ras_slash_GEF_minus_Gprot_minus_bg [geometry]
   rate = k3 * Ras_slash_GEF_minus_Gprot_minus_bg_slash_GEF_minus_bg_act_minus_ras_slash_GEF_minus_bg_act_minus_ras_cplx
   with k3 = 2e-14 litre second^-1
47. Ras_slash_GEF_star__slash_GEF_star__minus_act_minus_ras_1: Ras_slash_GDP_minus_Ras [geometry] + Ras_slash_GEF_star_ [geometry] <=> Ras_slash_GEF_star__slash_GEF_star__minus_act_minus_ras_slash_GEF_star__minus_act_minus_ras_cplx [geometry]
   rate = k1 * Ras_slash_GDP_minus_Ras * Ras_slash_GEF_star_ - k2 * Ras_slash_GEF_star__slash_GEF_star__minus_act_minus_ras_slash_GEF_star__minus_act_minus_ras_cplx
   with k1 = 1.98e-13 litre^2 10^-6 mole^-1 second^-1, k2 = 8e-14 litre second^-1
   Kinetics same as GEF-bg-act-ras
48. Ras_slash_GEF_star__slash_GEF_star__minus_act_minus_ras_2: Ras_slash_GEF_star__slash_GEF_star__minus_act_minus_ras_slash_GEF_star__minus_act_minus_ras_cplx [geometry] => Ras_slash_GTP_minus_Ras [geometry] + Ras_slash_GEF_star_ [geometry]
   rate = k3 * Ras_slash_GEF_star__slash_GEF_star__minus_act_minus_ras_slash_GEF_star__minus_act_minus_ras_cplx
   with k3 = 2e-14 litre second^-1
49. Ras_slash_GAP_slash_GAP_minus_inact_minus_ras_1: Ras_slash_GTP_minus_Ras [geometry] + Ras_slash_GAP [geometry] <=> Ras_slash_GAP_slash_GAP_minus_inact_minus_ras_slash_GAP_minus_inact_minus_ras_cplx [geometry]
   rate = k1 * Ras_slash_GTP_minus_Ras * Ras_slash_GAP - k2 * Ras_slash_GAP_slash_GAP_minus_inact_minus_ras_slash_GAP_minus_inact_minus_ras_cplx
   with k1 = 4.94856e-11 litre^2 10^-6 mole^-1 second^-1, k2 = 4e-11 litre second^-1
   From Eccleston et al JBC 268(36)pp27012-19 get Kd < 2uM, kcat - 10/sec From Martin et al Cell 63 843-849 1990 get Kd ~ 250 nM, kcat = 20/min I will go with the Eccleston figures as there are good error bars (10%). In general the values are reasonably close. k1 = 1.666e-3/sec, k2 = 1000/sec, k3 = 10/sec (note k3 is rate-limiting) 5 Nov 2002: Changed ratio term to 4 from 100. Now we have k1=8.25e-5; k2=40, k3=10. k3 is still rate-limiting.
50. Ras_slash_GAP_slash_GAP_minus_inact_minus_ras_2: Ras_slash_GAP_slash_GAP_minus_inact_minus_ras_slash_GAP_minus_inact_minus_ras_cplx [geometry] => Ras_slash_GDP_minus_Ras [geometry] + Ras_slash_GAP [geometry]
   rate = k3 * Ras_slash_GAP_slash_GAP_minus_inact_minus_ras_slash_GAP_minus_inact_minus_ras_cplx
   with k3 = 1e-11 litre second^-1
51. Ras_slash_CaM_minus_GEF_slash_CaM_minus_GEF_minus_act_minus_ras_1: Ras_slash_GDP_minus_Ras [geometry] + Ras_slash_CaM_minus_GEF [geometry] <=> Ras_slash_CaM_minus_GEF_slash_CaM_minus_GEF_minus_act_minus_ras_slash_CaM_minus_GEF_minus_act_minus_ras_cplx [geometry]
   rate = k1 * Ras_slash_GDP_minus_Ras * Ras_slash_CaM_minus_GEF - k2 * Ras_slash_CaM_minus_GEF_slash_CaM_minus_GEF_minus_act_minus_ras_slash_CaM_minus_GEF_minus_act_minus_ras_cplx
   with k1 = 1.98e-13 litre^2 10^-6 mole^-1 second^-1, k2 = 8e-14 litre second^-1
   Kinetics same as GEF-bg_act-ras
52. Ras_slash_CaM_minus_GEF_slash_CaM_minus_GEF_minus_act_minus_ras_2: Ras_slash_CaM_minus_GEF_slash_CaM_minus_GEF_minus_act_minus_ras_slash_CaM_minus_GEF_minus_act_minus_ras_cplx [geometry] => Ras_slash_GTP_minus_Ras [geometry] + Ras_slash_CaM_minus_GEF [geometry]
   rate = k3 * Ras_slash_CaM_minus_GEF_slash_CaM_minus_GEF_minus_act_minus_ras_slash_CaM_minus_GEF_minus_act_minus_ras_cplx
   with k3 = 2e-14 litre second^-1
53. PKA_minus_active_slash_PKA_minus_phosph_minus_GEF_1: Ras_slash_inact_minus_GEF [geometry] + PKA_minus_active [geometry] <=> PKA_minus_active_slash_PKA_minus_phosph_minus_GEF_slash_PKA_minus_phosph_minus_GEF_cplx [geometry]
   rate = k1 * Ras_slash_inact_minus_GEF * PKA_minus_active - k2 * PKA_minus_active_slash_PKA_minus_phosph_minus_GEF_slash_PKA_minus_phosph_minus_GEF_cplx
   with k1 = 6e-12 litre^2 10^-6 mole^-1 second^-1, k2 = 3.6e-11 litre second^-1
   This pathway inhibits Ras when cAMP is elevated. See: Hordijk et al JBC 269:5 3534-3538 1994 Burgering et al EMBO J 12:11 4211-4220 1993 The rates are the same as used in PKA-phosph-I1
54. PKA_minus_active_slash_PKA_minus_phosph_minus_GEF_2: PKA_minus_active_slash_PKA_minus_phosph_minus_GEF_slash_PKA_minus_phosph_minus_GEF_cplx [geometry] => Ras_slash_inact_minus_GEF_star_ [geometry] + PKA_minus_active [geometry]
   rate = k3 * PKA_minus_active_slash_PKA_minus_phosph_minus_GEF_slash_PKA_minus_phosph_minus_GEF_cplx
   with k3 = 9e-12 litre second^-1
55. Shc_star__dot_Sos_dot_Grb2_slash_Sos_dot_Ras_GEF_1: Ras_slash_GDP_minus_Ras [geometry] + Shc_star__dot_Sos_dot_Grb2 [geometry] <=> Shc_star__dot_Sos_dot_Grb2_slash_Sos_dot_Ras_GEF_slash_Sos_dot_Ras_GEF_cplx [geometry]
   rate = k1 * Ras_slash_GDP_minus_Ras * Shc_star__dot_Sos_dot_Grb2 - k2 * Shc_star__dot_Sos_dot_Grb2_slash_Sos_dot_Ras_GEF_slash_Sos_dot_Ras_GEF_cplx
   with k1 = 1.98e-13 litre^2 10^-6 mole^-1 second^-1, k2 = 8e-14 litre second^-1
56. Shc_star__dot_Sos_dot_Grb2_slash_Sos_dot_Ras_GEF_2: Shc_star__dot_Sos_dot_Grb2_slash_Sos_dot_Ras_GEF_slash_Sos_dot_Ras_GEF_cplx [geometry] => Ras_slash_GTP_minus_Ras [geometry] + Shc_star__dot_Sos_dot_Grb2 [geometry]
   rate = k3 * Shc_star__dot_Sos_dot_Grb2_slash_Sos_dot_Ras_GEF_slash_Sos_dot_Ras_GEF_cplx
   with k3 = 2e-14 litre second^-1
57. EGFR_slash_L_dot_EGFR_slash_phosph_Shc_1: EGFR_slash_SHC [geometry] + EGFR_slash_L_dot_EGFR [geometry] <=> EGFR_slash_L_dot_EGFR_slash_phosph_Shc_slash_phosph_Shc_cplx [geometry]
   rate = k1 * EGFR_slash_SHC * EGFR_slash_L_dot_EGFR - k2 * EGFR_slash_L_dot_EGFR_slash_phosph_Shc_slash_phosph_Shc_cplx
   with k1 = 1.2e-12 litre^2 10^-6 mole^-1 second^-1, k2 = 8e-13 litre second^-1
   Rates from Okada et al JBC 270:35 pp 20737 1995 Km = 0.70 to 0.85 uM, Vmax = 4.4 to 5.0 pmol/min. Unfortunately the amount of enzyme is not known, the prep is only partially purified. Time course of phosph is max within 30 sec, falls back within 20 min. Ref: Sasaoka et al JBC 269:51 32621 1994. Use k3 = 0.1 based on this tau.
58. EGFR_slash_L_dot_EGFR_slash_phosph_Shc_2: EGFR_slash_L_dot_EGFR_slash_phosph_Shc_slash_phosph_Shc_cplx [geometry] => EGFR_slash_SHC_star_ [geometry] + EGFR_slash_L_dot_EGFR [geometry]
   rate = k3 * EGFR_slash_L_dot_EGFR_slash_phosph_Shc_slash_phosph_Shc_cplx
   with k3 = 2e-13 litre second^-1

This is Bhalla2004_EGFR_MAPK (BioModels MODEL9085850385).

Publication: PMID 15298883 (part 2 of 2)